B3(Fv)-PE38KDEL recombinant immunotoxin
Homo sapiens, Comparative Toxicogenomics Database, MeSH C077707

Interactions in context:
- B3(Fv)-PE38KDEL recombinant immunotoxin binds to and results in decreased activity of IL2RA protein (PMID 15758046)
